# Glyoxalase domain containing
Organism: Homo sapiens
Source: HGNC, mainclass

Members (6):
1. GLO1, GLOD4, GLOD5, HPD, HPDL, MCEE